MNXR194125: dethiobiotin synthase

Reaction: (4R,5S)-dethiobiotin (MNXM1020) + H(+) (MNXM1) + ADP (MNXM40333) + phosphate (MNXM9) = (7R,8S)-8-amino-7-(carboxyamino)nonanoate (MNXM1114753) + ATP (MNXM3)
Mass and charge balanced.
Compounds:
- (4R,5S)-dethiobiotin (MNXM1020; chebi:149473), C10H17N2O3, charge -1, SMILES C[C@@H]1NC(=O)N[C@@H]1CCCCCC(=O)[O-]
- H(+) (MNXM1; mnx:PROTON), H, charge 1, SMILES [H+]
- ADP (MNXM40333; chebi:456216), C10H12N5O10P2, charge -3, SMILES NC1=NC=NC2=C1N=CN2[C@@H]1O[C@H](COP(=O)([O-])OP(=O)([O-])[O-])[C@@H](O)[C@H]1O
- phosphate (MNXM9; chebi:43474), HO4P, charge -2, SMILES [H]OP(=O)([O-])[O-]
- (7R,8S)-8-amino-7-(carboxyamino)nonanoate (MNXM1114753; chebi:149470), C10H19N2O4, charge -1, SMILES C[C@H]([NH3+])[C@@H](CCCCCC(=O)[O-])NC(=O)[O-]
- ATP (MNXM3; chebi:30616), C10H12N5O13P3, charge -4, SMILES NC1=NC=NC2=C1N=CN2[C@@H]1O[C@H](COP(=O)([O-])OP(=O)([O-])OP(=O)([O-])[O-])[C@@H](O)[C@H]1O
EC numbers: 6.3.3.3 (dethiobiotin synthase)

The same reaction in each source database:
- KEGG R12934: 8-Amino-7-(carboxyamino)nonanoate + ATP <=> Dethiobiotin + ADP + Orthophosphate
- MetaCyc RXN1ZN3-10: (7R,8S)-8-amino-7-(carboxyamino)nonanoate + ATP => dethiobiotin + phosphate + ADP + H+
- Rhea 63684: (7R,8S)-8-amino-7-(carboxyamino)nonanoate + ATP = (4R,5S)-dethiobiotin + ADP + phosphate + H(+)
